Published model iMO1056: Other function
Organism: Pseudomonas aeruginosa PAO1
2 reactions and 6 genes.
The model file names no subsystems; reactions are grouped by the subsystem or pathway that their identifiers have in BiGG, VMH, KEGG or MetaCyc, so a group may be only a fragment of its pathway.

- H2O + Penicillin <-> H+ + Penicilloic acid in the cytosol. beta-lactamase (EC 3.5.2.6), encoded by ampC.
- Choline + FAD -> Betaine aldehyde + FADH2 in the cytosol. choline dehydrogenase (FAD-dependent) (EC 1.1.99.1), encoded by betA or PA0364 or PA3710 or PA4100 or PA2124.